Organism: Homo sapiens

Regulation collected from pathway and interaction resources:
1. AR (Androgen receptor) regulates transcription of [this gene product] [HTRIdb; PMID 20610535]
2. hsa-miR-221 targets the mRNA of [this gene product] [miRTarBase; PMID 23776679]
3. hsa-miR-222-3p targets the mRNA of [this gene product] [miRTarBase; PMID 23776679]
4. hsa-miR-338 targets the mRNA of [this gene product] [miRTarBase; PMID 23826132]
5. Binding partners, no direction known: ACTN1 [HPRD, SPIKE, Wang; PMID 12446711, 16713569]; ACTN2 [HPRD, SPIKE, Wang; PMID 12446711, 16713569]; ACTN4 [KEGG, Wang]; AFDN [HPRD, KEGG, Lit-BM-17, Wang; PMID 12446711]; MORN4 [HuRI, IntAct; PMID 25416956, 32296183]; PCM1 [HINT, IntAct; PMID 24397932, 26638075]; PRPF31 [HINT, IntAct; PMID 25910212, 25416956]; SSX2 [HINT, HPRD, IntAct, Lit-BM-17, SPIKE; PMID 12007189, 25416956, 16189514]; [this gene product] [HINT, HPRD; PMID 12007189]; SSX3 [HPRD, SPIKE; PMID 12007189, 16189514]; WRAP73 [HINT, IntAct; PMID 26545777, 26638075, 33961781, 26675238]; XIAP [InnateDB, IntAct; PMID 25416956, 31515488]; YWHAH [HINT, IntAct; PMID 33961781, 36931259]; ZGPAT [HINT, IntAct; PMID 26871637, 21516116, 25416956]; ZNF250 [HuRI, IntAct; PMID 25416956, 32296183]; ZRSR2 [HINT, IntAct; PMID 33961781, 25416956]

Intercellular roles and location: intracellular

Target: SSX2IP
Identifier: Q9Y2D8
Protein name: Afadin- and alpha-actinin-binding protein